Organism: Bos taurus
Type: enzyme
General function: Posttranslational modification, protein turnover, chaperones

## Associated metabolites
trans-Aconitic acid

Protein: EGL nine (C.elegans) homolog 2 (gene EGLN2, UniProt A7E3S2, BMDBP01662)